1-octadecanoyl-2-(5Z,8Z,11Z,14Z-eicosatetraenoyl)-sn-glycero-3-phosphate + H2O = 2-(5Z,8Z,11Z,14Z-eicosatetraenoyl)-sn-glycero-3-phosphate + octadecanoate + H(+)
Rhea reaction RHEA:74163

Participants:
- 1-octadecanoyl-2-(5Z,8Z,11Z,14Z-eicosatetraenoyl)-sn-glycero-3-phosphate [1-stearoyl-2-arachidonoyl-sn-glycero-3-phosphate(2−)]: CHEBI:77091; formula C41H71O8P, charge -2; SMILES CCCCC/C=C\C/C=C\C/C=C\C/C=C\CCCC(=O)O[C@H](COC(=O)CCCCCCCCCCCCCCCCC)COP(=O)([O-])[O-]
- H2O [water]: CHEBI:15377; formula H2O, charge 0; SMILES O
- 2-(5Z,8Z,11Z,14Z-eicosatetraenoyl)-sn-glycero-3-phosphate [2-arachidonoyl-sn-glycero-3-phosphate(2−)]: CHEBI:78209; formula C23H37O7P, charge -2; SMILES CCCCC/C=C\C/C=C\C/C=C\C/C=C\CCCC(=O)O[C@H](CO)COP(=O)([O-])[O-]
- octadecanoate: CHEBI:25629; formula C18H35O2, charge -1; SMILES CCCCCCCCCCCCCCCCCC(=O)[O-]
- H(+) [hydron]: CHEBI:15378; formula H, charge 1; SMILES [H+]
Reaction SMILES (left to right): CCCCC/C=C\C/C=C\C/C=C\C/C=C\CCCC(=O)O[C@H](COC(=O)CCCCCCCCCCCCCCCCC)COP(=O)([O-])[O-].[H]O[H]>>CCCCC/C=C\C/C=C\C/C=C\C/C=C\CCCC(=O)O[C@H](CO)COP(=O)([O-])[O-].CCCCCCCCCCCCCCCCCC(=O)[O-].[H+]
Status: approved, chemically balanced.
Gene Ontology function: GO:0008970 glycerophospholipid phospholipase A1 activity
Specific form of: a 1-acyl-2-(5Z,8Z,11Z,14Z)-eicosatetraenoyl-sn-glycero-3-phosphate + H2O = 2-(5Z,8Z,11Z,14Z-eicosatetraenoyl)-sn-glycero-3-phosphate + a fatty acid + H(+) (RHEA:73975)

Enzymes curated in Swiss-Prot (3 proteins, 3 organisms):
- Bos taurus (Bovine): DDHD1, Phospholipase DDHD1 (O46606; physiological direction left-to-right; curator inference; PMID:7937808)
- Homo sapiens (Human): DDHD1, Phospholipase DDHD1 (Q8NEL9; physiological direction left-to-right; by similarity)
- Mus musculus (Mouse): Ddhd1, Phospholipase DDHD1 (Q80YA3; physiological direction left-to-right; by similarity)

Literature: PMID:7937808
